Reaction: L-alanine + 2-Oxo-carboxylates = pyruvate + L-Amino-Acids
Not balanced or not checked.
Compounds:
- L-alanine (MNXM1105732; chebi:57972), C3H7NO2, charge 0, SMILES C[C@H]([NH3+])C(=O)[O-]
- 2-Oxo-carboxylates (MNXM481104; seedM:cpd21904), C2O3*, charge -1, SMILES [*]C(=O)C(=O)[O-]
- pyruvate (MNXM23; chebi:15361), C3H3O3, charge -1, SMILES CC(=O)C(=O)[O-]
- L-Amino-Acids (MNXM527727; seedM:cpd27352), C2H4NO2*, charge 0, SMILES [*][C@H]([NH3+])C(=O)[O-]

The same reaction in each source database:
- ModelSEED: L-Alanine + 2-Oxo-carboxylates = Pyruvate + L-Amino-Acids

Names: alanine-oxo acid aminotransferase; ALANINE--OXO-ACID-AMINOTRANSFERASE-RXN.c; L-alanine-alpha-keto acid aminotransferase; L-alanine:2-oxo-acid aminotransferase; alanine-keto acid aminotransferase; alanine-oxo-acid transaminase; leucine-alanine transaminase; alanine--oxo-acid transaminase
EC numbers: 2.6.1.12 (alanine--oxo-acid transaminase)
Source identifiers: ModelSEED rxn19081
MetaNetX MNXR175269
